App, amyloid beta (A4) precursor protein (Rattus norvegicus)
============================================================

Lipid-related gene in the LIPID MAPS Proteome Database (LMP012646). Gene ID 54226. UniProt P08592.

Synonyms: Abeta;
Alternate names: amyloid beta A4 protein; AG; ABPP; amyloid A4; amyloidogenic glycoprotein; alzheimer disease amyloid A4 protein homolog;
Map Location: 11q11
Summary: activates voltage dependent calcium channels; may induce neuronal apoptosis [RGD, Feb 2006]
Function: Appicans elicit adhesion of neural cells to the extracellular matrix and may regulate neurite outgrowth in the brain.
Function: Beta-amyloid peptides are lipophilic metal chelators with metal-reducing activity. Binds transient metals such as copper, zinc and iron. Rat and mouse beta-amyloid peptides bind only weakly transient metals and have little reducing activity due to substitutions of transient metal chelating residues. Beta-APP42 may activate mononuclear phagocytes in the brain and elicits inflammatory responses. Promotes both tau aggregation and TPK II- mediated phosphorylation. Also bind GPC1 in lipid rafts (By similarity)
Function: Functions as a cell surface receptor and performs physiological functions on the surface of neurons relevant to neurite growth, neuronal adhesion and axonogenesis. Involved in cell mobility and transcription regulation through protein-protein interactions (By similarity). Can promote transcription activation through binding to APBB1-KAT5 and inhibit Notch signaling through interaction with Numb (By similarity). Couples to apoptosis- inducing pathways such as those mediated by G(O) and JIP. Inhibits G(o) alpha ATPase activity. Acts as a kinesin I membrane receptor, mediating the axonal transport of beta-secretase and presenilin 1 (By similarity). May be involved in copper homeostasis/oxidative stress through copper ion reduction. Can regulate neurite outgrowth through binding to components of the extracellular matrix such as heparin and collagen I and IV (By similarity). The splice isoforms that contain the BPTI domain possess protease inhibitor activity. Induces a AGER-dependent pathway that involves activation of p38 MAPK, resulting in internalization of amyloid- beta peptide and leading to mitochondrial dysfunction in cultured mitochondrial dysfunction in cultured cortical neurons. Provides Cu(2+) ions for GPC1 which are required for release of nitric oxide (NO) and subsequent degradation of the heparan sulfate chains on GPC1 (By similarity)
Function: N-APP binds TNFRSF21 triggering caspase activation and degeneration of both neuronal cell bodies (via caspase-3) and axons (via caspase-6)
Function: The gamma-CTF peptides as well as the caspase-cleaved peptides, including C31, are potent enhancers of neuronal apoptosis
Induction: Phosphorylation of mature, glycosylated APP occurs 48- 72 hours after treatment of neuronal cells with nerve growth factor which correlates with the timing of neurite outgrowth
Ptm: Beta-amyloid peptides are degraded by IDE
Ptm: Extracellular binding and reduction of copper, results in a corresponding oxidation of Cys-144 and Cys-158, and the formation of a disulfide bond
Ptm: N-glycosylated.
Ptm: O-glycosylated. O-linkage of chondroitin sulfate to the L-APP isoforms produces the APP proteoglycan core proteins, the appicans. The chondroitin sulfate chain of appicans contains 4-O- sulfated galactose in the linkage region and chondroitin sulfate E in the repeated disaccharide region.
Ptm: Phosphorylation in the C-terminal on tyrosine, threonine and serine residues is neuron-specific. Phosphorylation can affect APP processing, neuronal differentiation and interaction with other proteins. The Thr-743 phosphorylated form causes a conformational change which reduces binding of Fe65 family members. Phosphorylation on Tyr-757 is required for SHC binding. Phosphorylated in the extracellular domain by casein kinases on both soluble and membrane-bound APP. This phosphorylation is inhibited by heparin. {ECO:0000269 PubMed:10329382, ECO:0000269 PubMed:10341243, ECO:0000269 PubMed:10936190, ECO:0000269 PubMed:9085254}.
Ptm: Proteolytically cleaved by caspases during neuronal apoptosis. Cleavage at Asp-739 by either caspase-3, -8 or -9 results in the production of the neurotoxic C31 peptide and the increased production of beta-amyloid peptides
Ptm: Proteolytically processed under normal cellular conditions. Cleavage either by alpha-secretase, beta-secretase or theta- secretase leads to generation and extracellular release of soluble APP peptides, S-APP-alpha and S-APP-beta, and the retention of corresponding membrane-anchored C-terminal fragments, C80, C83 and C99. Subsequent processing of C80 and C83 by gamma-secretase yields P3 peptides. This is the major secretory pathway and is non-amyloidogenic. Alternatively, presenilin/nicastrin-mediated gamma-secretase processing of C99 releases the amyloid beta proteins, amyloid-beta 40 (Abeta40) and amyloid-beta 42 (Abeta42), major components of amyloid plaques, and the cytotoxic C-terminal fragments, gamma-CTF(50), gamma-CTF(57) and gamma-CTF(59) (By similarity)
Ptm: Trophic-factor deprivation triggers the cleavage of surface APP by beta-secretase to release sAPP-beta which is further cleaved to release an N-terminal fragment of APP (N-APP)
Similarity: Belongs to the APP family
Similarity: Contains 1 BPTI/Kunitz inhibitor domain
Subcellular Location: Membrane ; Single-pass type I membrane protein . Membrane, clathrin-coated pit . Note=Cell surface protein that rapidly becomes internalized via clathrin-coated pits. During maturation, the immature APP (N- glycosylated in the endoplasmic reticulum) moves to the Golgi complex where complete maturation occurs (O-glycosylated and sulfated). After alpha-secretase cleavage, soluble APP is released into the extracellular space and the C-terminal is internalized to endosomes and lysosomes. Some APP accumulates in secretory transport vesicles leaving the late Golgi compartment and returns to the cell surface. Gamma-CTF(59) peptide is located to both the cytoplasm and nuclei of neurons. It can be translocated to the nucleus through association with APBB1 (Fe65). Associates with GPC1 in perinuclear compartments (By similarity). Beta-APP42 associates with FPRL1 at the cell surface and the complex is then rapidly internalized (By similarity). APP sorts to the basolateral surface in epithelial cells (By similarity). During neuronal differentiation, the Thr-742 phosphorylated form is located mainly in growth cones, moderately in neurites and sparingly in the cell body
Subunit: Binds, via its C-terminus, to the PID domain of several cytoplasmic proteins, including APBB family members, the APBA family, MAPK8IP1, SHC1 and NUMB and DAB1 (By similarity). Binding to DAB1 inhibits its serine phosphorylation (By similarity). Interacts (via NPXY motif) with DAB2 (via PID domain); the interaction is impaired by tyrosine phosphorylation of the NPXY motif. Also interacts with GPCR-like protein BPP, FPRL1, APPBP1, IB1, KNS2 (via its TPR domains), APPBP2 (via BaSS) (By similarity) and DDB1. In vitro, it binds MAPT via the MT-binding domains (By similarity). Associates with microtubules in the presence of ATP and in a kinesin-dependent manner (By similarity). Interacts, through a C-terminal domain, with GNAO1. Amyloid beta-42 binds CHRNA7 in hippocampal neurons (By similarity). Beta-amyloid associates with HADH2 (By similarity). Interacts with CPEB1, ANKS1B, TNFRSF21 and AGER (By similarity). Interacts with ITM2B. Interacts with ITM2C. Interacts with IDE. Can form homodimers; this is promoted by heparin binding (By similarity). Beta-amyloid protein 40 interacts with S100A9 (By similarity). CTF-alpha product of APP interacts with GSAP (By similarity). Interacts with SORL1 (By similarity). Interacts with PLD3 (By similarity)
Tissue Specificity: In the brain, non-L-APP isoforms are expressed in neurons, isoform APP695 being the predominant form. In astrocytes and microglial cells, almost 50% is L-isoform (appican). {ECO:0000269 PubMed:7744833, ECO:0000269 PubMed:8996834}.
KEGG pathways: Alzheimer's disease; Serotonergic synapse
Reactome pathways: Activated TLR4 signalling; Advanced glycosylation endproduct receptor signaling; Amyloids; Class A/1 (Rhodopsin-like receptors); Cytosolic sensors of pathogen-associated DNA; DEx/H-box helicases activate type I IFN and inflammatory cytokines production; Disease; Formyl peptide receptors bind formyl peptides and many other ligands; G alpha (i) signalling events; G alpha (q) signalling events; GPCR downstream signaling; GPCR ligand binding; Gastrin-CREB signalling pathway via PKC and MAPK; Hemostasis; Immune System; Innate Immune System; MyD88 cascade initiated on plasma membrane; MyD88 dependent cascade initiated on endosome; MyD88-independent cascade; MyD88:Mal cascade initiated on plasma membrane; Peptide ligand-binding receptors; Platelet activation, signaling and aggregation; Platelet degranulation; RIG-I/MDA5 mediated induction of IFN-alpha/beta pathways; RIP-mediated NFkB activation via ZBP1; Response to elevated platelet cytosolic Ca2+; Signal Transduction; Signaling by GPCR; TAK1 activates NFkB by phosphorylation and activation of IKKs complex; TRAF6 mediated NF-kB activation; TRAF6 mediated induction of NFkB and MAP kinases upon TLR7/8 or 9 activation; TRIF-mediated TLR3/TLR4 signaling; Toll Like Receptor 10 (TLR10) Cascade; Toll Like Receptor 2 (TLR2) Cascade; Toll Like Receptor 3 (TLR3) Cascade; Toll Like Receptor 4 (TLR4) Cascade; Toll Like Receptor 5 (TLR5) Cascade; Toll Like Receptor 7/8 (TLR7/8) Cascade; Toll Like Receptor 9 (TLR9) Cascade; Toll Like Receptor TLR1:TLR2 Cascade; Toll Like Receptor TLR6:TLR2 Cascade; Toll-Like Receptors Cascades; ZBP1(DAI) mediated induction of type I IFNs
GO function: DNA binding (ISS); growth factor receptor binding (IPI); heparin binding (IEA); peptidase activator activity (IDA); serine-type endopeptidase inhibitor activity (IEA); transition metal ion binding (IEA)
GO process: Notch signaling pathway (IEA); adult locomotory behavior (ISS); axon cargo transport (ISS); axon midline choice point recognition (ISS); axonogenesis (ISS); cell adhesion (IEA); cellular copper ion homeostasis (ISS); cholesterol metabolic process (IEA); collateral sprouting in absence of injury (ISS); dendrite development (ISS); endocytosis (ISS); extracellular matrix organization (ISS); forebrain development (IEA); ionotropic glutamate receptor signaling pathway (ISS); locomotory behavior (ISS); mRNA polyadenylation (ISS); mating behavior (ISS); negative regulation of neuron differentiation (IEA); neuromuscular process controlling balance (IEA); neuron apoptotic process (IEA); neuron projection development (ISS); neuron remodeling (ISS); positive regulation of G2/M transition of mitotic cell cycle (IEA); positive regulation of mitotic cell cycle (ISS); positive regulation of peptidase activity (IDA); positive regulation of transcription from RNA polymerase II promoter (IEA); protein phosphorylation (ISS); regulation of epidermal growth factor-activated receptor activity (ISS); regulation of multicellular organism growth (ISS); regulation of protein binding (IEA); regulation of synapse structure and activity (ISS); regulation of translation (ISS); response to oxidative stress (IEA); smooth endoplasmic reticulum calcium ion homeostasis (IEA); suckling behavior (IEA); synaptic growth at neuromuscular junction (IEA); visual learning (ISS)
GO component: ER to Golgi transport vesicle (IEA); Golgi apparatus (ISS); apical part of cell (IEA); axon (ISS); cell surface (IDA); cell-cell junction (IEA); ciliary rootlet (IEA); coated pit (IEA); cytoplasm (ISS); dendritic shaft (IEA); dendritic spine (IEA); extracellular space (IEA); extracellular vesicular exosome (IEA); integral component of membrane (ISS); membrane raft (IEA); neuromuscular junction (IEA); neuron projection (IDA); nuclear envelope lumen (IEA); perinuclear region of cytoplasm (IEA); plasma membrane (IEA); receptor complex (IEA); spindle midzone (IEA)
Domains: APP; APP_amyloid_C; Amyloid_glyco; Amyloid_glyco_Abeta; Amyloid_glyco_Cu-bd; Amyloid_glyco_E2_domain; Amyloid_glyco_extra; Amyloid_glyco_extracell_CS; Amyloid_glyco_heparin-bd; Amyloid_glyco_intracell_CS; Prot_inh_Kunz-m; Prtase_inh_Kunz-CS